Olfr471-ps1 (MGI:MGI:3030305)
GO-CAM causal activity model. Organism: Mus musculus.

Annotated activities:
- Or5p5c-ps1 acts causally upstream of or within sensory perception of smell [sequence alignment: PMID 14611657]
- Or5p5c-ps1 acts causally upstream of or within G protein-coupled receptor signaling pathway [sequence alignment: PMID 14611657]
- Or5p5c-ps1 has olfactory receptor activity [sequence alignment: PMID 14611657]
Other statements:
- Or5p5c-ps1 (located in membrane) [sequence alignment: PMID 14611657]